FSHR: pathway-derived functional interactions
Reactome functional interaction network. Organism: Homo sapiens.

- FSHR is acted on by [catalysis, same complex, shared input] GNAS, GNB1, GNG2.
- FSHR is acted on by [catalysis, shared input] ADORA2B.
- FSHR is acted on by [expression control] USF1, USF2.
- FSHR is functionally linked, without direction, to [same complex, same reaction, shared input] FSHB.
- FSHR is functionally linked, without direction, to [same complex, shared input] CGA.
- FSHR is functionally linked, without direction, to [same complex] GNGT1.